A compound

[Reactions]
* this compound + H2O <=> myo-Inositol polyphosphate + Orthophosphate (R05777, EC 3.6.1.52)

Name of this compound: Diphospho-myo-inositol polyphosphate
KEGG compound C11524

[Comment]
* Generic compound in reaction hierarchy

[Cross-references]
* PubChem: 13692
